Organism: Acinetobacter baumannii (strain ACICU)

Sub-pathway: malonyl-CoA from acetyl-CoA
Step 1 of 1: Acetyl-coenzyme A carboxylase carboxyl transferase subunit alpha, gene accA (ACICU_00612), UniProt B2HTI7, EC 2.1.3.15
  N(6)-carboxybiotinyl-L-lysyl-[protein] + acetyl-CoA = N(6)-biotinyl-L-lysyl-[protein] + malonyl-CoA [RHEA:54728]
  Location: Cytoplasm
  Function: Component of the acetyl coenzyme A carboxylase (ACC) complex. First, biotin carboxylase catalyzes the carboxylation of biotin on its carrier protein (BCCP) and then the CO(2) group is transferred by the carboxyltransferase to acetyl-CoA to form malonyl-CoA.
  Evidence for the pathway: by sequence model
Step 1 of 1: Acetyl-coenzyme A carboxylase carboxyl transferase subunit beta, gene accD (ACICU_03116), UniProt B2HYI9, EC 2.1.3.15
  N(6)-carboxybiotinyl-L-lysyl-[protein] + acetyl-CoA = N(6)-biotinyl-L-lysyl-[protein] + malonyl-CoA [RHEA:54728]
  Cofactors: Zn(2+)
  Location: Cytoplasm
  Evidence for the pathway: by sequence model

Pathway: malonyl-CoA biosynthesis (lipid metabolism) in Acinetobacter baumannii (strain ACICU).
